Reaction: GTP + alpha-D-glucosamine 1-phosphate + H(+) = GDP-D-glucosamine + diphosphate
Mass and charge balanced.
Compounds:
- GTP (MNXM1103553; chebi:37565), C10H12N5O14P3, charge -4, SMILES NC1=NC2=C(N=CN2[C@@H]2O[C@H](COP(=O)([O-])OP(=O)([O-])OP(=O)([O-])[O-])[C@@H](O)[C@H]2O)C(=O)N1
- alpha-D-glucosamine 1-phosphate (MNXM1364052; chebi:58516), C6H13NO8P, charge -1, SMILES [NH3+][C@H]1[C@@H](OP(=O)([O-])[O-])O[C@H](CO)[C@@H](O)[C@@H]1O
- H(+) (MNXM1; mnx:PROTON), H, charge 1, SMILES [H+]
- GDP-D-glucosamine (MNXM11652; metacycM:CPD-13160), C16H25N6O15P2, charge -1, SMILES NC1=NC2=C(N=CN2[C@@H]2O[C@H](COP(=O)([O-])OP(=O)([O-])O[C@H]3O[C@H](CO)[C@@H](O)[C@H](O)[C@H]3[NH3+])[C@@H](O)[C@H]2O)C(=O)N1
- diphosphate (MNXM11; chebi:33019), HO7P2, charge -3, SMILES [H]OP(=O)([O-])OP(=O)([O-])[O-]

The same reaction in each source database:
- MetaCyc: H+ + alpha-D-glucosamine 1-phosphate + GTP => GDP-D-glucosamine + diphosphate
- ModelSEED: GTP + D-Glucosamine1-phosphate = PPi + GDP-D-glucosamine

Names: glucosamine-1-phosphate guanylyltransferase; RXN-12231.c
EC numbers: 2.7.7
Source identifiers: MetaCyc RXN-12231, ModelSEED rxn22641
MetaNetX MNXR117428
